Pathway: L-tryptophan biosynthesis
Organism: Cupriavidus necator (strain ATCC 17699 / DSM 428 / KCTC 22496 / NCIMB 10442 / H16 / Stanier 337) (Ralstonia eutropha)

Class: Amino-acid biosynthesis

Sub-pathway: L-tryptophan from chorismate
Step 2 of 5: Anthranilate phosphoribosyltransferase, gene trpD (H16_A3321), UniProt Q0K6I1, EC 2.4.2.18
  N-(5-phospho-beta-D-ribosyl)anthranilate + diphosphate = 5-phospho-alpha-D-ribose 1-diphosphate + anthranilate [RHEA:11768]
  Cofactors: Mg(2+)
  Evidence for the pathway: by sequence model
Step 4 of 5: Indole-3-glycerol phosphate synthase, gene trpC (H16_A3322), UniProt Q0K6I0, EC 4.1.1.48
  1-(2-carboxyphenylamino)-1-deoxy-D-ribulose 5-phosphate + H(+) = (1S,2R)-1-C-(indol-3-yl)glycerol 3-phosphate + CO2 + H2O [RHEA:23476]
  Evidence for the pathway: by sequence model
